Nutrient Competition between Tumor Cells and T Cells Controls Immune Function within Tumors
Nutrient Competition: A New Axis of Tumor Immunosuppression. Madhusudhanan Sukumar, et al. Cell. 2015 Sep 10;162(6):1206-1208. PMC6327313, Figure 1

Schematic depicting glucose metabolism and cellular signaling In highly glycolytic progressor tumors and repressor tumors undergoing therapy. In the progressor tumor (left), constitutive activation of the Akt/mTOR pathway by PD-L1 expressed on tumor cells causes high levels of tumor cell glycolysis and absorption of extracellular glucose. Decreased extracellular glucose levels causes impaired glycolysis in T cells, wherein depletion of the glycolytic metabolite PEP causes unrestrained SERCA activity, sequestration of cytoplasmic Ca2+ into the ER and impairment of TCR-induced Ca2+ flux and effector function. In the regressor tumor (right), therapeutic anti-PD-L1 antibodies bind to PD-L1 causing its endocytosis and inactivation. Loss of constitutive PD-L1 signaling leads to decreased activation of the Akt-mTOR pathway decreased tumor cell glycolysis and increased extracellular glucose concentrations. Increased extracellular glucose drives T cell glycolysis, replenishing PEP levels, inhibiting SERCA-dependent sequestration of cytoplasmic Ca2+ and promoting TCR-induced Ca2+ flux and anti-tumor effector functions. Alternatively, constitutive overexpression of PCK1 in adoptively transferred T cells increases availability of PEP leading to inhibition of SERCA, increased anti-tumor effector function and tumor regression.
